OIP5-AS1 (Homo sapiens): relations recorded in Comparative Toxicogenomics Database
Pathway Commons computed the links between genes from records about chemicals. Many just mean that two genes share a chemical or a treatment in the cited papers.

OIP5-AS1 has its expression controlled by INS [PMID 28628672].
OIP5-AS1 is affected by 3-isobutyl-1-methyl-7H-xanthine [PMID 28628672]; Lactic Acid [PMID 30851411]; benzo[a]pyrene [PMID 26238291]; bisphenol F [PMID 28628672]; dexamethasone [PMID 28628672]; dicrotophos [PMID 28302478]; doxorubicin [PMID 29803840]; entinostat [PMID 27188386]; folic acid [PMID 21867686]; indometacin [PMID 28628672]; methotrexate [PMID 24449571]; methylarsonous acid [PMID 23487506]; mono(2-ethylhexyl) phthalate [PMID 29385630]; paracetamol [PMID 21420995]; valproic acid [PMID 23179753, 25192806, 27188386, 28001369, 37505509].